Protoporphyrin-IX biosynthesis in Kineococcus radiotolerans (strain ATCC BAA-149 / DSM 14245 / SRS30216)

Class: Porphyrin-containing compound metabolism

Sub-pathway: 5-aminolevulinate from L-glutamyl-tRNA(Glu)
Step 1 of 2: Glutamyl-tRNA reductase, gene hemA (Krad_0617), UniProt A6W5L7, EC 1.2.1.70
  (S)-4-amino-5-oxopentanoate + tRNA(Glu) + NADP(+) = L-glutamyl-tRNA(Glu) + NADPH + H(+) [RHEA:12344]
  Evidence for the pathway: by sequence model
Step 2 of 2: Glutamate-1-semialdehyde 2,1-aminomutase, gene hemL (Krad_0626), UniProt A6W5M6, EC 5.4.3.8
  (S)-4-amino-5-oxopentanoate = 5-aminolevulinate [RHEA:14265]
  Cofactors: pyridoxal 5'-phosphate
  Location: Cytoplasm
  Evidence for the pathway: by sequence model
